1-Octanal (cpd01088) in ModelSEED biochemistry

formula C8H16O, charge 0, mass 128.0; SMILES CCCCCCCC=O; InChIKey NUJGJRNETVAIRJ-UHFFFAOYSA-N

Synonyms: 1-Caprylaldehyde; 1-Octaldehyde; 1-Octylaldehyde; 1-caprylaldehyde; 1-octaldehyde; 1-octylaldehyde; n-octanal; C-8 aldehyde

KEGG C01545; MetaCyc CPD-371; ChEBI 17935

Formed in:
- NAD + 1-Octanol <=> NADH + H+ + 1-Octanal (rxn02066, EC 1.1.1.73)
- 1-Octanol + Acceptor <=> 1-Octanal + Donor-H2 (rxn20682, EC 1.1.99.-)
- NADP + 2-Ethyl-1-hexanol <=> NADPH + H+ + 1-Octanal (rxn35715, EC 1.1.1.71)
- NAD + 2-Ethyl-1-hexanol <=> NADH + H+ + 1-Octanal (rxn35716, EC 1.1.1.71)
- NADP + 1-Octanol <=> NADPH + H+ + 1-Octanal (rxn36054, EC 1.1.1.71)
- Pyruvate + Octylamine <=> L-Alanine + 1-Octanal (rxn43439)
- NADPH + H+ + (E)-oct-2-enal => NADP + 1-Octanal (rxn53012)
- O2 + 2-Oxoglutarate + octyl sulfate => CO2 + Succinate + Sulfate + H+ + 1-Octanal (rxn55934)
- ATP + NADPH + H+ + octanoate <=> NADP + PPi + AMP + 1-Octanal (rxn56630)
- O2 + 1-Octanol => H2O2 + 1-Octanal (rxn56721)
Consumed in:
- O2 + 1-Octanal + FMNH2 => H2O + FMN + H+ + octanoate (rxn12232)
- H2O + NAD + 1-Octanal => NADH + 2 H+ + octanoate (rxn12234, EC 1.2.1.3)
- NAD + 1-Octanal => NADH + octanoate (rxn30757)
- H2O + NADP + 1-Octanal => NADPH + 2 H+ + octanoate (rxn36495, EC 1.2.1.5)